Purine regulon
Thermotoga lettingae TMO, RegPrecise 3

Biological process: Purine metabolism
Effector: Adenine; Guanine
Regulator family: RF00167
Regulog: Purine - Thermotogales
Regulator type: RNA regulatory element
Size: 10 genes in 1 operons
Method: comparative genomics reconstruction; positions are relative to the first gene's start codon

Regulated operons:
Operon purE-purC-purS-purQ-purL-purF-purM-purN-purH-purD
  Element: CCCCTCCCACGGGGA... at -149 (score 72.8)
  purE (Tlet_1917): Phosphoribosylaminoimidazole carboxylase catalytic subunit (EC 4.1.1.21)
  purC (Tlet_1916): Phosphoribosylaminoimidazole-succinocarboxamide synthase (EC 6.3.2.6)
  purS (Tlet_1915): Phosphoribosylformylglycinamidine synthase, PurS subunit (EC 6.3.5.3)
  purQ (Tlet_1914): Phosphoribosylformylglycinamidine synthase, glutamine amidotransferase subunit (EC 6.3.5.3)
  purL (Tlet_1913): Phosphoribosylformylglycinamidine synthase, synthetase subunit (EC 6.3.5.3)
  purF (Tlet_1912): Amidophosphoribosyltransferase (EC 2.4.2.14)
  purM (Tlet_1911): Phosphoribosylformylglycinamidine cyclo-ligase (EC 6.3.3.1)
  purN (Tlet_1910): Phosphoribosylglycinamide formyltransferase (EC 2.1.2.2)
  purH (Tlet_1909): IMP cyclohydrolase (EC 3.5.4.10) / Phosphoribosylaminoimidazolecarboxamide formyltransferase (EC 2.1.2.3)
  purD (Tlet_1908): Phosphoribosylamine--glycine ligase (EC 6.3.4.13)
